Fe-S-containing proteins
Homo sapiens, MitoCarta3.0 (Rath et al. 2021, PMID:33174596)

Parent terms: is a Metals and cofactors

Members (31):
- ABAT (4-aminobutyrate aminotransferase): (matrix)
- ACO2 (aconitase 2): (matrix)
- AIFM3 (AIF family member 3): (inner membrane)
- BOLA1 (bolA family member 1): (matrix)
- BOLA3 (bolA family member 3): (matrix)
- CISD1 (CDGSH iron sulfur domain 1): (outer membrane)
- CISD3 (CDGSH iron sulfur domain 3): (matrix)
- DNA2 (DNA replication helicase/nuclease 2): (matrix)
- ETFDH (electron transfer flavoprotein dehydrogenase): (inner membrane)
- FDX1 (ferredoxin 1): (matrix)
- FDX2 (ferredoxin 2): (matrix)
- FECH (ferrochelatase): (inner membrane)
- GLRX2 (glutaredoxin 2): (matrix)
- GLRX5 (glutaredoxin 5): (matrix)
- ISCA1 (iron-sulfur cluster assembly 1): (matrix)
- ISCA2 (iron-sulfur cluster assembly 2): (matrix)
- ISCU (iron-sulfur cluster assembly enzyme): (matrix)
- LIAS (lipoic acid synthetase): (matrix)
- NDUFS1 (NADH:ubiquinone oxidoreductase core subunit S1): (inner membrane)
- NDUFS2 (NADH:ubiquinone oxidoreductase core subunit S2): (inner membrane)
- NDUFS7 (NADH:ubiquinone oxidoreductase core subunit S7): (inner membrane)
- NDUFS8 (NADH:ubiquinone oxidoreductase core subunit S8): (inner membrane)
- NDUFV1 (NADH:ubiquinone oxidoreductase core subunit V1): (inner membrane)
- NDUFV2 (NADH:ubiquinone oxidoreductase core subunit V2): (inner membrane)
- NFS1 (NFS1 cysteine desulfurase): (matrix)
- NFU1 (NFU1 iron-sulfur cluster scaffold): (matrix)
- NTHL1 (nth like DNA glycosylase 1)
- NUBPL (NUBP iron-sulfur cluster assembly factor, mitochondrial): (matrix)
- RSAD1 (radical S-adenosyl methionine domain containing 1): (inner membrane)
- SDHB (succinate dehydrogenase complex iron sulfur subunit B): (inner membrane)
- UQCRFS1 (ubiquinol-cytochrome c reductase, Rieske iron-sulfur polypeptide 1): (inner membrane)
